MNXR100768: ISC [2Fe-2S] Synthesis II

Reaction: FADH2 (MNXM1105762) + 2 Fe(2+) (MNXM1370983) + 2 IscS with bound sulfur (MNXM146402) + IscU with bound [2Fe-2S] cluster (MNXM147129) = FAD (MNXM1364149) + 2 IscS sulfur acceptor protein (MNXM146401) + IscU with two bound [2Fe-2S] clusters (MNXM148287)
Not balanced or not checked.
Compounds:
- FADH2 (MNXM1105762; chebi:58307), C27H33N9O15P2, charge -2, SMILES CC1=CC2=C(C=C1C)N(C[C@H](O)[C@H](O)[C@H](O)COP(=O)([O-])OP(=O)([O-])OC[C@H]1O[C@@H](N3C=NC4=C3N=CN=C4N)[C@H](O)[C@@H]1O)C1=C(N2)C(=O)NC(=O)N1
- Fe(2+) (MNXM1370983; chebi:29033), Fe, charge 2, SMILES [Fe+2]
- IscS with bound sulfur (MNXM146402; biggM:iscssh)
- IscU with bound [2Fe-2S] cluster (MNXM147129; biggM:iscu_2fe2s)
- FAD (MNXM1364149; chebi:57692), C27H33N9O15P2, charge 0, SMILES CC1=CC2=C(C=C1C)N(C[C@H](O)[C@H](O)[C@H](O)COP(=O)(O)OP(=O)(O)OC[C@H]1O[C@@H](N3C=NC4=C3N=CN=C4N)[C@H](O)[C@@H]1O)C1=NC(=O)NC(=O)C1=N2
- IscS sulfur acceptor protein (MNXM146401; biggM:iscs)
- IscU with two bound [2Fe-2S] clusters (MNXM148287; biggM:iscu_2fe2s2)

The same reaction in each source database:
- BiGG I2FE2SS2 (ISC [2Fe-2S] Synthesis II): Flavin adenine dinucleotide oxidized + 6 H+ + 2 IscS sulfur acceptor protein + IscU with two bound [2Fe-2S] clusters = Flavin adenine dinucleotide reduced + 2 Fe2+ mitochondria + 2 IscS with bound sulfur + IscU with bound [2Fe-2S] cluster
